Target: REEP5
Organism: Homo sapiens
Identifier: Q00765
Protein name: Receptor expression-enhancing protein 5

Regulation collected from pathway and interaction resources:
- FOXP3 (Forkhead box protein P3) regulates transcription of REEP5 [HTRIdb; PMID 20554955]
- TP53 (Cellular tumor antigen p53) represses transcription of REEP5 [TRRUST, DoRothEA confidence D; PMID 8557038]
- Binding partners, no direction known: RABAC1 [HINT, IntAct; PMID 33961781, 35271311, 21900206]

Intercellular roles and location: intracellular, transmembrane